# The Endoplasmic Reticulum Junction-forming protein (Lunapark) Family (TC 8.A.109)

Transporter Classification Database family. Class 8: Accessory Factors Involved in Transport; subclass 8.A: Auxiliary transport proteins.

The Endoplasmic Reticulum Junction-forming protein (Lunapark) Family

Lnp1p, a member of the conserved Lunapark family, plays a role in ER network formation in yeast. Lnp1p binds to the reticulons and Yop1p and resides at ER tubule junctions in both yeast and mammalian cells. In the yeast Saccharomyces cerevisiae, the interaction of Lnp1p with the reticulon protein, Rtn1p, and the localization of Lnp1p to ER junctions are regulated by Sey1p, the yeast orthologue of atlastin. Chen et al. 2012 proposed that Lnp1p and Sey1p act antagonistically to balance polygonal network formation. In support of this proposal, they showed that the collapsed, densely reticulated ER network in lnp1 Δ cells is partially restored when the GTPase activity of Sey1p is abrogated.

Mammalian Lnp1 (mLnp1) affects ER junction mobility and hence network dynamics. Three-way junctions with mLnp1 are less mobile than junctions without mLnp1. Newly formed junctions that acquire mLnp1 remain stable within the ER network, whereas nascent junctions that fail to acquire mLnp1 undergo rapid ring closure. Thus, mLnp1 plays a key role in stabilizing nascent three-way ER junctions (Chen et al. 2015). Moreover, Lnp1 maintains nucleopore stability and plays a role in NPC integrity, separate from its functions in the ER. It may be linked to Ndc1 and Rtn1 interactions (Casey et al. 2015). In plants (A. thaliana), AtLNP1 and AtLNP2 are involved in determining the network morphology of the plant ER, possibly by regulating the formation of ER cisternae (Kriechbaumer et al. 2018).